Curated chemical-gene interactions, Comparative Toxicogenomics Database (part 15 of 31)
Organism: Homo sapiens

- [INS protein co-treated with Dexamethasone co-treated with 1-Methyl-3-isobutylxanthine co-treated with the compound co-treated with bisphenol A] results in decreased expression of PTGS1 mRNA (PMID 28628672)
- [INS protein co-treated with Dexamethasone co-treated with 1-Methyl-3-isobutylxanthine co-treated with the compound co-treated with bisphenol A] results in decreased expression of PTP4A1 mRNA (PMID 28628672)
- [INS protein co-treated with Dexamethasone co-treated with 1-Methyl-3-isobutylxanthine co-treated with the compound co-treated with bisphenol A] results in decreased expression of PTPN14 mRNA (PMID 28628672)
- [INS protein co-treated with Dexamethasone co-treated with 1-Methyl-3-isobutylxanthine co-treated with the compound co-treated with bisphenol A] results in decreased expression of PUS7 mRNA (PMID 28628672)
- [INS protein co-treated with Dexamethasone co-treated with 1-Methyl-3-isobutylxanthine co-treated with the compound co-treated with bisphenol A] results in decreased expression of RAB3B mRNA (PMID 28628672)
- [INS protein co-treated with Dexamethasone co-treated with 1-Methyl-3-isobutylxanthine co-treated with the compound co-treated with bisphenol A] results in decreased expression of RAMP1 mRNA (PMID 28628672)
- [INS protein co-treated with Dexamethasone co-treated with 1-Methyl-3-isobutylxanthine co-treated with the compound co-treated with bisphenol A] results in decreased expression of RASGRP4 mRNA (PMID 28628672)
- [INS protein co-treated with Dexamethasone co-treated with 1-Methyl-3-isobutylxanthine co-treated with the compound co-treated with bisphenol A] results in decreased expression of RBFA mRNA (PMID 28628672)
- [INS protein co-treated with Dexamethasone co-treated with 1-Methyl-3-isobutylxanthine co-treated with the compound co-treated with bisphenol A] results in decreased expression of RBM25 mRNA (PMID 28628672)
- [INS protein co-treated with Dexamethasone co-treated with 1-Methyl-3-isobutylxanthine co-treated with the compound co-treated with bisphenol A] results in decreased expression of RBM3 mRNA (PMID 28628672)
- [INS protein co-treated with Dexamethasone co-treated with 1-Methyl-3-isobutylxanthine co-treated with the compound co-treated with bisphenol A] results in decreased expression of RC3H1 mRNA (PMID 28628672)
- [INS protein co-treated with Dexamethasone co-treated with 1-Methyl-3-isobutylxanthine co-treated with the compound co-treated with bisphenol A] results in decreased expression of RDH13 mRNA (PMID 28628672)
- [INS protein co-treated with Dexamethasone co-treated with 1-Methyl-3-isobutylxanthine co-treated with the compound co-treated with bisphenol A] results in decreased expression of RETSAT mRNA (PMID 28628672)
- [INS protein co-treated with Dexamethasone co-treated with 1-Methyl-3-isobutylxanthine co-treated with the compound co-treated with bisphenol A] results in decreased expression of RHOC mRNA (PMID 28628672)
- [INS protein co-treated with Dexamethasone co-treated with 1-Methyl-3-isobutylxanthine co-treated with the compound co-treated with bisphenol A] results in decreased expression of RILPL1 mRNA (PMID 28628672)
- [INS protein co-treated with Dexamethasone co-treated with 1-Methyl-3-isobutylxanthine co-treated with the compound co-treated with bisphenol A] results in decreased expression of RPL10A mRNA (PMID 28628672)
- [INS protein co-treated with Dexamethasone co-treated with 1-Methyl-3-isobutylxanthine co-treated with the compound co-treated with bisphenol A] results in decreased expression of RPL13A mRNA (PMID 28628672)
- [INS protein co-treated with Dexamethasone co-treated with 1-Methyl-3-isobutylxanthine co-treated with the compound co-treated with bisphenol A] results in decreased expression of RPL13 mRNA (PMID 28628672)
- [INS protein co-treated with Dexamethasone co-treated with 1-Methyl-3-isobutylxanthine co-treated with the compound co-treated with bisphenol A] results in decreased expression of RPL15P11 mRNA (PMID 28628672)
- [INS protein co-treated with Dexamethasone co-treated with 1-Methyl-3-isobutylxanthine co-treated with the compound co-treated with bisphenol A] results in decreased expression of RPL17P33 mRNA (PMID 28628672)
- [INS protein co-treated with Dexamethasone co-treated with 1-Methyl-3-isobutylxanthine co-treated with the compound co-treated with bisphenol A] results in decreased expression of RPL17P50 mRNA (PMID 28628672)
- [INS protein co-treated with Dexamethasone co-treated with 1-Methyl-3-isobutylxanthine co-treated with the compound co-treated with bisphenol A] results in decreased expression of RPL21 mRNA (PMID 28628672)
- [INS protein co-treated with Dexamethasone co-treated with 1-Methyl-3-isobutylxanthine co-treated with the compound co-treated with bisphenol A] results in decreased expression of RPL21P62 mRNA (PMID 28628672)
- [INS protein co-treated with Dexamethasone co-treated with 1-Methyl-3-isobutylxanthine co-treated with the compound co-treated with bisphenol A] results in decreased expression of RPL22L1 mRNA (PMID 28628672)
- [INS protein co-treated with Dexamethasone co-treated with 1-Methyl-3-isobutylxanthine co-treated with the compound co-treated with bisphenol A] results in decreased expression of RPL23AP32 mRNA (PMID 28628672)
- [INS protein co-treated with Dexamethasone co-treated with 1-Methyl-3-isobutylxanthine co-treated with the compound co-treated with bisphenol A] results in decreased expression of RPL26P11 mRNA (PMID 28628672)
- [INS protein co-treated with Dexamethasone co-treated with 1-Methyl-3-isobutylxanthine co-treated with the compound co-treated with bisphenol A] results in decreased expression of RPL7AP36 mRNA (PMID 28628672)
- [INS protein co-treated with Dexamethasone co-treated with 1-Methyl-3-isobutylxanthine co-treated with the compound co-treated with bisphenol A] results in decreased expression of RPLP0 mRNA (PMID 28628672)
- [INS protein co-treated with Dexamethasone co-treated with 1-Methyl-3-isobutylxanthine co-treated with the compound co-treated with bisphenol A] results in decreased expression of RPS18 mRNA (PMID 28628672)
- [INS protein co-treated with Dexamethasone co-treated with 1-Methyl-3-isobutylxanthine co-treated with the compound co-treated with bisphenol A] results in decreased expression of RPS21 mRNA (PMID 28628672)
- [INS protein co-treated with Dexamethasone co-treated with 1-Methyl-3-isobutylxanthine co-treated with the compound co-treated with bisphenol A] results in decreased expression of RPS27AP17 mRNA (PMID 28628672)
- [INS protein co-treated with Dexamethasone co-treated with 1-Methyl-3-isobutylxanthine co-treated with the compound co-treated with bisphenol A] results in decreased expression of RPS27 mRNA (PMID 28628672)
- [INS protein co-treated with Dexamethasone co-treated with 1-Methyl-3-isobutylxanthine co-treated with the compound co-treated with bisphenol A] results in decreased expression of RPS2 mRNA (PMID 28628672)
- [INS protein co-treated with Dexamethasone co-treated with 1-Methyl-3-isobutylxanthine co-treated with the compound co-treated with bisphenol A] results in decreased expression of RPS2P18 mRNA (PMID 28628672)
- [INS protein co-treated with Dexamethasone co-treated with 1-Methyl-3-isobutylxanthine co-treated with the compound co-treated with bisphenol A] results in decreased expression of RPS2P28 mRNA (PMID 28628672)
- [INS protein co-treated with Dexamethasone co-treated with 1-Methyl-3-isobutylxanthine co-treated with the compound co-treated with bisphenol A] results in decreased expression of RPS2P32 mRNA (PMID 28628672)
- [INS protein co-treated with Dexamethasone co-treated with 1-Methyl-3-isobutylxanthine co-treated with the compound co-treated with bisphenol A] results in decreased expression of RPS3 mRNA (PMID 28628672)
- [INS protein co-treated with Dexamethasone co-treated with 1-Methyl-3-isobutylxanthine co-treated with the compound co-treated with bisphenol A] results in decreased expression of RPS6 mRNA (PMID 28628672)
- [INS protein co-treated with Dexamethasone co-treated with 1-Methyl-3-isobutylxanthine co-treated with the compound co-treated with bisphenol A] results in decreased expression of RPS7P5 mRNA (PMID 28628672)
- [INS protein co-treated with Dexamethasone co-treated with 1-Methyl-3-isobutylxanthine co-treated with the compound co-treated with bisphenol A] results in decreased expression of RPS8 mRNA (PMID 28628672)
- [INS protein co-treated with Dexamethasone co-treated with 1-Methyl-3-isobutylxanthine co-treated with the compound co-treated with bisphenol A] results in decreased expression of RPSA mRNA (PMID 28628672)
- [INS protein co-treated with Dexamethasone co-treated with 1-Methyl-3-isobutylxanthine co-treated with the compound co-treated with bisphenol A] results in decreased expression of RPSAP47 mRNA (PMID 28628672)
- [INS protein co-treated with Dexamethasone co-treated with 1-Methyl-3-isobutylxanthine co-treated with the compound co-treated with bisphenol A] results in decreased expression of RPSAP52 mRNA (PMID 28628672)
- [INS protein co-treated with Dexamethasone co-treated with 1-Methyl-3-isobutylxanthine co-treated with the compound co-treated with bisphenol A] results in decreased expression of RRP12 mRNA (PMID 28628672)
- [INS protein co-treated with Dexamethasone co-treated with 1-Methyl-3-isobutylxanthine co-treated with the compound co-treated with bisphenol A] results in decreased expression of S100B mRNA (PMID 28628672)
- [INS protein co-treated with Dexamethasone co-treated with 1-Methyl-3-isobutylxanthine co-treated with the compound co-treated with bisphenol A] results in decreased expression of SACS mRNA (PMID 28628672)
- [INS protein co-treated with Dexamethasone co-treated with 1-Methyl-3-isobutylxanthine co-treated with the compound co-treated with bisphenol A] results in decreased expression of SCARA3 mRNA (PMID 28628672)
- [INS protein co-treated with Dexamethasone co-treated with 1-Methyl-3-isobutylxanthine co-treated with the compound co-treated with bisphenol A] results in decreased expression of SCN8A mRNA (PMID 28628672)
- [INS protein co-treated with Dexamethasone co-treated with 1-Methyl-3-isobutylxanthine co-treated with the compound co-treated with bisphenol A] results in decreased expression of SCRN2 mRNA (PMID 28628672)
- [INS protein co-treated with Dexamethasone co-treated with 1-Methyl-3-isobutylxanthine co-treated with the compound co-treated with bisphenol A] results in decreased expression of SEC16B mRNA (PMID 28628672)
- [INS protein co-treated with Dexamethasone co-treated with 1-Methyl-3-isobutylxanthine co-treated with the compound co-treated with bisphenol A] results in decreased expression of SEPN1 mRNA (PMID 28628672)
- [INS protein co-treated with Dexamethasone co-treated with 1-Methyl-3-isobutylxanthine co-treated with the compound co-treated with bisphenol A] results in decreased expression of SEPW1 mRNA (PMID 28628672)
- [INS protein co-treated with Dexamethasone co-treated with 1-Methyl-3-isobutylxanthine co-treated with the compound co-treated with bisphenol A] results in decreased expression of SERPINE2 mRNA (PMID 28628672)
- [INS protein co-treated with Dexamethasone co-treated with 1-Methyl-3-isobutylxanthine co-treated with the compound co-treated with bisphenol A] results in decreased expression of SET mRNA (PMID 28628672)
- [INS protein co-treated with Dexamethasone co-treated with 1-Methyl-3-isobutylxanthine co-treated with the compound co-treated with bisphenol A] results in decreased expression of SF1 mRNA (PMID 28628672)
- [INS protein co-treated with Dexamethasone co-treated with 1-Methyl-3-isobutylxanthine co-treated with the compound co-treated with bisphenol A] results in decreased expression of SFMBT1 mRNA (PMID 28628672)
- [INS protein co-treated with Dexamethasone co-treated with 1-Methyl-3-isobutylxanthine co-treated with the compound co-treated with bisphenol A] results in decreased expression of SFSWAP mRNA (PMID 28628672)
- [INS protein co-treated with Dexamethasone co-treated with 1-Methyl-3-isobutylxanthine co-treated with the compound co-treated with bisphenol A] results in decreased expression of SH3KBP1 mRNA (PMID 28628672)
- [INS protein co-treated with Dexamethasone co-treated with 1-Methyl-3-isobutylxanthine co-treated with the compound co-treated with bisphenol A] results in decreased expression of SH3PXD2A mRNA (PMID 28628672)
- [INS protein co-treated with Dexamethasone co-treated with 1-Methyl-3-isobutylxanthine co-treated with the compound co-treated with bisphenol A] results in decreased expression of SHCBP1 mRNA (PMID 28628672)
- [INS protein co-treated with Dexamethasone co-treated with 1-Methyl-3-isobutylxanthine co-treated with the compound co-treated with bisphenol A] results in decreased expression of SHPRH mRNA (PMID 28628672)
- [INS protein co-treated with Dexamethasone co-treated with 1-Methyl-3-isobutylxanthine co-treated with the compound co-treated with bisphenol A] results in decreased expression of SLC20A1 mRNA (PMID 28628672)
- [INS protein co-treated with Dexamethasone co-treated with 1-Methyl-3-isobutylxanthine co-treated with the compound co-treated with bisphenol A] results in decreased expression of SLC35E4 mRNA (PMID 28628672)
- [INS protein co-treated with Dexamethasone co-treated with 1-Methyl-3-isobutylxanthine co-treated with the compound co-treated with bisphenol A] results in decreased expression of SLC38A1 mRNA (PMID 28628672)
- [INS protein co-treated with Dexamethasone co-treated with 1-Methyl-3-isobutylxanthine co-treated with the compound co-treated with bisphenol A] results in decreased expression of SLC38A5 mRNA (PMID 28628672)
- [INS protein co-treated with Dexamethasone co-treated with 1-Methyl-3-isobutylxanthine co-treated with the compound co-treated with bisphenol A] results in decreased expression of SLC38A7 mRNA (PMID 28628672)
- [INS protein co-treated with Dexamethasone co-treated with 1-Methyl-3-isobutylxanthine co-treated with the compound co-treated with bisphenol A] results in decreased expression of SLC4A7 mRNA (PMID 28628672)
- [INS protein co-treated with Dexamethasone co-treated with 1-Methyl-3-isobutylxanthine co-treated with the compound co-treated with bisphenol A] results in decreased expression of SLTM mRNA (PMID 28628672)
- [INS protein co-treated with Dexamethasone co-treated with 1-Methyl-3-isobutylxanthine co-treated with the compound co-treated with bisphenol A] results in decreased expression of SMG1 mRNA (PMID 28628672)
- [INS protein co-treated with Dexamethasone co-treated with 1-Methyl-3-isobutylxanthine co-treated with the compound co-treated with bisphenol A] results in decreased expression of SMS mRNA (PMID 28628672)
- [INS protein co-treated with Dexamethasone co-treated with 1-Methyl-3-isobutylxanthine co-treated with the compound co-treated with bisphenol A] results in decreased expression of SNAPC4 mRNA (PMID 28628672)
- [INS protein co-treated with Dexamethasone co-treated with 1-Methyl-3-isobutylxanthine co-treated with the compound co-treated with bisphenol A] results in decreased expression of SNHG1 mRNA (PMID 28628672)
- [INS protein co-treated with Dexamethasone co-treated with 1-Methyl-3-isobutylxanthine co-treated with the compound co-treated with bisphenol A] results in decreased expression of SNHG7 mRNA (PMID 28628672)
- [INS protein co-treated with Dexamethasone co-treated with 1-Methyl-3-isobutylxanthine co-treated with the compound co-treated with bisphenol A] results in decreased expression of SOCS5 mRNA (PMID 28628672)
- [INS protein co-treated with Dexamethasone co-treated with 1-Methyl-3-isobutylxanthine co-treated with the compound co-treated with bisphenol A] results in decreased expression of SORD mRNA (PMID 28628672)
- [INS protein co-treated with Dexamethasone co-treated with 1-Methyl-3-isobutylxanthine co-treated with the compound co-treated with bisphenol A] results in decreased expression of SPEM2 mRNA (PMID 28628672)
- [INS protein co-treated with Dexamethasone co-treated with 1-Methyl-3-isobutylxanthine co-treated with the compound co-treated with bisphenol A] results in decreased expression of SPNS1 mRNA (PMID 28628672)
- [INS protein co-treated with Dexamethasone co-treated with 1-Methyl-3-isobutylxanthine co-treated with the compound co-treated with bisphenol A] results in decreased expression of SPOCD1 mRNA (PMID 28628672)
- [INS protein co-treated with Dexamethasone co-treated with 1-Methyl-3-isobutylxanthine co-treated with the compound co-treated with bisphenol A] results in decreased expression of SQSTM1 mRNA (PMID 28628672)
- [INS protein co-treated with Dexamethasone co-treated with 1-Methyl-3-isobutylxanthine co-treated with the compound co-treated with bisphenol A] results in decreased expression of SRSF11 mRNA (PMID 28628672)
- [INS protein co-treated with Dexamethasone co-treated with 1-Methyl-3-isobutylxanthine co-treated with the compound co-treated with bisphenol A] results in decreased expression of SRSF5 mRNA (PMID 28628672)
- [INS protein co-treated with Dexamethasone co-treated with 1-Methyl-3-isobutylxanthine co-treated with the compound co-treated with bisphenol A] results in decreased expression of SRXN1 mRNA (PMID 28628672)
- [INS protein co-treated with Dexamethasone co-treated with 1-Methyl-3-isobutylxanthine co-treated with the compound co-treated with bisphenol A] results in decreased expression of SS18L1 mRNA (PMID 28628672)
- [INS protein co-treated with Dexamethasone co-treated with 1-Methyl-3-isobutylxanthine co-treated with the compound co-treated with bisphenol A] results in decreased expression of SSTR1 mRNA (PMID 28628672)
- [INS protein co-treated with Dexamethasone co-treated with 1-Methyl-3-isobutylxanthine co-treated with the compound co-treated with bisphenol A] results in decreased expression of STAG3L2 mRNA (PMID 28628672)
- [INS protein co-treated with Dexamethasone co-treated with 1-Methyl-3-isobutylxanthine co-treated with the compound co-treated with bisphenol A] results in decreased expression of STEAP3 mRNA (PMID 28628672)
- [INS protein co-treated with Dexamethasone co-treated with 1-Methyl-3-isobutylxanthine co-treated with the compound co-treated with bisphenol A] results in decreased expression of SUGP2 mRNA (PMID 28628672)
- [INS protein co-treated with Dexamethasone co-treated with 1-Methyl-3-isobutylxanthine co-treated with the compound co-treated with bisphenol A] results in decreased expression of SUPV3L1 mRNA (PMID 28628672)
- [INS protein co-treated with Dexamethasone co-treated with 1-Methyl-3-isobutylxanthine co-treated with the compound co-treated with bisphenol A] results in decreased expression of SYNJ2 mRNA (PMID 28628672)
- [INS protein co-treated with Dexamethasone co-treated with 1-Methyl-3-isobutylxanthine co-treated with the compound co-treated with bisphenol A] results in decreased expression of SYTL2 mRNA (PMID 28628672)
- [INS protein co-treated with Dexamethasone co-treated with 1-Methyl-3-isobutylxanthine co-treated with the compound co-treated with bisphenol A] results in decreased expression of TARBP2 mRNA (PMID 28628672)
- [INS protein co-treated with Dexamethasone co-treated with 1-Methyl-3-isobutylxanthine co-treated with the compound co-treated with bisphenol A] results in decreased expression of TAS2R31 mRNA (PMID 28628672)
- [INS protein co-treated with Dexamethasone co-treated with 1-Methyl-3-isobutylxanthine co-treated with the compound co-treated with bisphenol A] results in decreased expression of TBCD mRNA (PMID 28628672)
- [INS protein co-treated with Dexamethasone co-treated with 1-Methyl-3-isobutylxanthine co-treated with the compound co-treated with bisphenol A] results in decreased expression of TBL1Y mRNA (PMID 28628672)
- [INS protein co-treated with Dexamethasone co-treated with 1-Methyl-3-isobutylxanthine co-treated with the compound co-treated with bisphenol A] results in decreased expression of TBX3 mRNA (PMID 28628672)
- [INS protein co-treated with Dexamethasone co-treated with 1-Methyl-3-isobutylxanthine co-treated with the compound co-treated with bisphenol A] results in decreased expression of TCF25 mRNA (PMID 28628672)
- [INS protein co-treated with Dexamethasone co-treated with 1-Methyl-3-isobutylxanthine co-treated with the compound co-treated with bisphenol A] results in decreased expression of TEAD1 mRNA (PMID 28628672)
- [INS protein co-treated with Dexamethasone co-treated with 1-Methyl-3-isobutylxanthine co-treated with the compound co-treated with bisphenol A] results in decreased expression of TEX10 mRNA (PMID 28628672)
- [INS protein co-treated with Dexamethasone co-treated with 1-Methyl-3-isobutylxanthine co-treated with the compound co-treated with bisphenol A] results in decreased expression of TFPI2 mRNA (PMID 28628672)
- [INS protein co-treated with Dexamethasone co-treated with 1-Methyl-3-isobutylxanthine co-treated with the compound co-treated with bisphenol A] results in decreased expression of TIMP1 mRNA (PMID 28628672)
- [INS protein co-treated with Dexamethasone co-treated with 1-Methyl-3-isobutylxanthine co-treated with the compound co-treated with bisphenol A] results in decreased expression of TMEM217 mRNA (PMID 28628672)
- [INS protein co-treated with Dexamethasone co-treated with 1-Methyl-3-isobutylxanthine co-treated with the compound co-treated with bisphenol A] results in decreased expression of TMTC1 mRNA (PMID 28628672)
- [INS protein co-treated with Dexamethasone co-treated with 1-Methyl-3-isobutylxanthine co-treated with the compound co-treated with bisphenol A] results in decreased expression of TNFRSF11B mRNA (PMID 28628672)
- [INS protein co-treated with Dexamethasone co-treated with 1-Methyl-3-isobutylxanthine co-treated with the compound co-treated with bisphenol A] results in decreased expression of TNFRSF12A mRNA (PMID 28628672)
- [INS protein co-treated with Dexamethasone co-treated with 1-Methyl-3-isobutylxanthine co-treated with the compound co-treated with bisphenol A] results in decreased expression of TNRC6B mRNA (PMID 28628672)
- [INS protein co-treated with Dexamethasone co-treated with 1-Methyl-3-isobutylxanthine co-treated with the compound co-treated with bisphenol A] results in decreased expression of TPCN1 mRNA (PMID 28628672)
- [INS protein co-treated with Dexamethasone co-treated with 1-Methyl-3-isobutylxanthine co-treated with the compound co-treated with bisphenol A] results in decreased expression of TPM3 mRNA (PMID 28628672)
- [INS protein co-treated with Dexamethasone co-treated with 1-Methyl-3-isobutylxanthine co-treated with the compound co-treated with bisphenol A] results in decreased expression of TPM4 mRNA (PMID 28628672)
- [INS protein co-treated with Dexamethasone co-treated with 1-Methyl-3-isobutylxanthine co-treated with the compound co-treated with bisphenol A] results in decreased expression of TPX2 mRNA (PMID 28628672)
- [INS protein co-treated with Dexamethasone co-treated with 1-Methyl-3-isobutylxanthine co-treated with the compound co-treated with bisphenol A] results in decreased expression of TRAM2 mRNA (PMID 28628672)
- [INS protein co-treated with Dexamethasone co-treated with 1-Methyl-3-isobutylxanthine co-treated with the compound co-treated with bisphenol A] results in decreased expression of TRAP1 mRNA (PMID 28628672)
- [INS protein co-treated with Dexamethasone co-treated with 1-Methyl-3-isobutylxanthine co-treated with the compound co-treated with bisphenol A] results in decreased expression of TRAPPC2L mRNA (PMID 28628672)
- [INS protein co-treated with Dexamethasone co-treated with 1-Methyl-3-isobutylxanthine co-treated with the compound co-treated with bisphenol A] results in decreased expression of TRIB1 mRNA (PMID 28628672)
- [INS protein co-treated with Dexamethasone co-treated with 1-Methyl-3-isobutylxanthine co-treated with the compound co-treated with bisphenol A] results in decreased expression of TRIOBP mRNA (PMID 28628672)
- [INS protein co-treated with Dexamethasone co-treated with 1-Methyl-3-isobutylxanthine co-treated with the compound co-treated with bisphenol A] results in decreased expression of TRIO mRNA (PMID 28628672)
- [INS protein co-treated with Dexamethasone co-treated with 1-Methyl-3-isobutylxanthine co-treated with the compound co-treated with bisphenol A] results in decreased expression of TRMT1 mRNA (PMID 28628672)
- [INS protein co-treated with Dexamethasone co-treated with 1-Methyl-3-isobutylxanthine co-treated with the compound co-treated with bisphenol A] results in decreased expression of TRPM7 mRNA (PMID 28628672)
- [INS protein co-treated with Dexamethasone co-treated with 1-Methyl-3-isobutylxanthine co-treated with the compound co-treated with bisphenol A] results in decreased expression of TRPV2 mRNA (PMID 28628672)
- [INS protein co-treated with Dexamethasone co-treated with 1-Methyl-3-isobutylxanthine co-treated with the compound co-treated with bisphenol A] results in decreased expression of TTC14 mRNA (PMID 28628672)
- [INS protein co-treated with Dexamethasone co-treated with 1-Methyl-3-isobutylxanthine co-treated with the compound co-treated with bisphenol A] results in decreased expression of TTC17 mRNA (PMID 28628672)
- [INS protein co-treated with Dexamethasone co-treated with 1-Methyl-3-isobutylxanthine co-treated with the compound co-treated with bisphenol A] results in decreased expression of TTC21A mRNA (PMID 28628672)
- [INS protein co-treated with Dexamethasone co-treated with 1-Methyl-3-isobutylxanthine co-treated with the compound co-treated with bisphenol A] results in decreased expression of TTTY14 mRNA (PMID 28628672)
- [INS protein co-treated with Dexamethasone co-treated with 1-Methyl-3-isobutylxanthine co-treated with the compound co-treated with bisphenol A] results in decreased expression of TUBA1A mRNA (PMID 28628672)
- [INS protein co-treated with Dexamethasone co-treated with 1-Methyl-3-isobutylxanthine co-treated with the compound co-treated with bisphenol A] results in decreased expression of TUBA1B mRNA (PMID 28628672)
- [INS protein co-treated with Dexamethasone co-treated with 1-Methyl-3-isobutylxanthine co-treated with the compound co-treated with bisphenol A] results in decreased expression of TUBA1C mRNA (PMID 28628672)
- [INS protein co-treated with Dexamethasone co-treated with 1-Methyl-3-isobutylxanthine co-treated with the compound co-treated with bisphenol A] results in decreased expression of TUBB2A mRNA (PMID 28628672)
- [INS protein co-treated with Dexamethasone co-treated with 1-Methyl-3-isobutylxanthine co-treated with the compound co-treated with bisphenol A] results in decreased expression of TUBB3 mRNA (PMID 28628672)
- [INS protein co-treated with Dexamethasone co-treated with 1-Methyl-3-isobutylxanthine co-treated with the compound co-treated with bisphenol A] results in decreased expression of TUBB8 mRNA (PMID 28628672)
- [INS protein co-treated with Dexamethasone co-treated with 1-Methyl-3-isobutylxanthine co-treated with the compound co-treated with bisphenol A] results in decreased expression of TUBB mRNA (PMID 28628672)
- [INS protein co-treated with Dexamethasone co-treated with 1-Methyl-3-isobutylxanthine co-treated with the compound co-treated with bisphenol A] results in decreased expression of TUG1 mRNA (PMID 28628672)
- [INS protein co-treated with Dexamethasone co-treated with 1-Methyl-3-isobutylxanthine co-treated with the compound co-treated with bisphenol A] results in decreased expression of TULP4 mRNA (PMID 28628672)
- [INS protein co-treated with Dexamethasone co-treated with 1-Methyl-3-isobutylxanthine co-treated with the compound co-treated with bisphenol A] results in decreased expression of TXN mRNA (PMID 28628672)
- [INS protein co-treated with Dexamethasone co-treated with 1-Methyl-3-isobutylxanthine co-treated with the compound co-treated with bisphenol A] results in decreased expression of UBAP1L mRNA (PMID 28628672)
- [INS protein co-treated with Dexamethasone co-treated with 1-Methyl-3-isobutylxanthine co-treated with the compound co-treated with bisphenol A] results in decreased expression of UBE2NL mRNA (PMID 28628672)
- [INS protein co-treated with Dexamethasone co-treated with 1-Methyl-3-isobutylxanthine co-treated with the compound co-treated with bisphenol A] results in decreased expression of UCK2 mRNA (PMID 28628672)
- [INS protein co-treated with Dexamethasone co-treated with 1-Methyl-3-isobutylxanthine co-treated with the compound co-treated with bisphenol A] results in decreased expression of UPP1 mRNA (PMID 28628672)
- [INS protein co-treated with Dexamethasone co-treated with 1-Methyl-3-isobutylxanthine co-treated with the compound co-treated with bisphenol A] results in decreased expression of URB1 mRNA (PMID 28628672)
- [INS protein co-treated with Dexamethasone co-treated with 1-Methyl-3-isobutylxanthine co-treated with the compound co-treated with bisphenol A] results in decreased expression of USP10 mRNA (PMID 28628672)
- [INS protein co-treated with Dexamethasone co-treated with 1-Methyl-3-isobutylxanthine co-treated with the compound co-treated with bisphenol A] results in decreased expression of USP24 mRNA (PMID 28628672)
- [INS protein co-treated with Dexamethasone co-treated with 1-Methyl-3-isobutylxanthine co-treated with the compound co-treated with bisphenol A] results in decreased expression of USP6 mRNA (PMID 28628672)
- [INS protein co-treated with Dexamethasone co-treated with 1-Methyl-3-isobutylxanthine co-treated with the compound co-treated with bisphenol A] results in decreased expression of UTP20 mRNA (PMID 28628672)
- [INS protein co-treated with Dexamethasone co-treated with 1-Methyl-3-isobutylxanthine co-treated with the compound co-treated with bisphenol A] results in decreased expression of VAC14 mRNA (PMID 28628672)
- [INS protein co-treated with Dexamethasone co-treated with 1-Methyl-3-isobutylxanthine co-treated with the compound co-treated with bisphenol A] results in decreased expression of VASP mRNA (PMID 28628672)

Compound: Indomethacin (MeSH D007213)
